ACPs play a central role in type II polyketide biosynthesis
Probing the structure and function of acyl carrier proteins to unlock the strategic redesign of type II polyketide biosynthetic pathways. Ariana Sulpizio, et al. J Biol Chem. 2021;296:100328. PMC7949117, F2

ACPs play a central role in type II polyketide biosynthesis. The ACP is first activated by the PPTase-catalyzed attachment of the Ppant arm, which holds the polyketide intermediate (see A for structure of the Ppant arm). The Ppant arm is then acylated with malonyl-CoA by either interaction with MAT or self-malonylation. The subsequent elongation cycle adds two carbon units at a time to the growing β-keto chain. The growing chain is transferred to the KSCLF via a transacylation reaction, which makes the ACP available to participate in additional rounds of chain elongation. The general steps for the biosynthesis of the prototypical type II polyketide actinorhodin are outlined in this figure as an example. Type II PKSs tend to build C14-C30 β-keto chains (), with the actinorhodin pathway involving a C16 chain. In actinorhodin biosynthesis, final modifications include the reduction of the C9 carbonyl catalyzed by the ketoreductase (KR) enzyme and ring closures catalyzed by aromatase (ARO) and cyclase/re (CYC), before release by the thioesterase (TE). ACP, acyl carrier protein; CoA, coenzyme A; KSCLF, ketosynthase chain length factor; PKS, polyketide synthase; Ppant, phosphopantetheine.
